glutaminyl-tRNAgln biosynthesis via transamidation

2 reactions in ModelSEED biochemistry, ordered through shared intermediates.

1. Glu-tRNAGln:L-glutamine amido-ligase (ADP-forming) (rxn19014): H2O + ATP + L-Glutamine + L-glutamyl-tRNAGln <=> ADP + Phosphate + L-Glutamate + H+ + Charged-GLN-tRNAs. EC 6.3.5.7
2. RXN-9386.c (rxn25533): ATP + L-Glutamate + GLN-tRNAs <=> PPi + AMP + H+ + L-glutamyl-tRNAGln

Classes: Aminoacyl-tRNA Charging